Relations of Homo sapiens TEC in Comparative Toxicogenomics Database, through Pathway Commons
Pathway Commons computed the links between genes from records about chemicals. Many just mean that two genes share a chemical or a treatment in the cited papers.

TEC is affected by (-)-epigallocatechin 3-gallate [PMID 22079256]; CGP 52608 [PMID 28238834]; Dasatinib; Honokiol [PMID 25980585]; Lactic Acid [PMID 30851411]; N(alpha)-methyl-L-tryptophan [PMID 31054353]; N-formyl-L-methionyl-L-leucyl-L-phenylalanine [PMID 25980585]; PP2 [PMID 25980585]; aflatoxin B1 [PMID 27153756, 30157460]; benzo[a]pyrene [PMID 27901495]; fulvestrant [PMID 31601247]; hydralazine [PMID 17183730]; paracetamol [PMID 29067470, 33387578]; potassium chromate [PMID 22079256]; sunitinib [PMID 31533062]; valproic acid [PMID 17183730].
TEC is in a complex with RORA.